One subsystem of OptFlux repository model AraGEM, a genome-scale metabolic model of Arabidopsis thaliana: 1 reaction and 1 gene.

1. TCV3
   Nitrate_c [cytosol] ⇌ Nitrate_v [vacuole]
   Genes: NRT2.7

Subsystem: Nitrate transporter